Relations of Homo sapiens LEMD2 in Comparative Toxicogenomics Database, through Pathway Commons
Pathway Commons computed the links between genes from records about chemicals. Many just mean that two genes share a chemical or a treatment in the cited papers.

LEMD2 has its expression controlled by INS [PMID 28628672].
LEMD2 is affected by 3-isobutyl-1-methyl-7H-xanthine [PMID 28628672]; 4,4'-sulfonyldiphenol [PMID 34186270]; Bisphenol B [PMID 34186270]; Copper [PMID 24690739]; Cuprizon [PMID 34122009]; FR900359 [PMID 37730182]; N(alpha)-methyl-L-tryptophan [PMID 31054353]; aflatoxin B1 [PMID 27153756]; benzo[a]pyrene [PMID 27901495]; bisphenol A [PMID 31601247]; bisphenol F [PMID 28628672, 34186270]; caffeine [PMID 35688186]; clozapine [PMID 34122009]; coumarin [PMID 35688186]; cyclosporin A [PMID 20106945]; dexamethasone [PMID 28628672]; disulfiram [PMID 24690739]; doxorubicin [PMID 29803840]; indometacin [PMID 28628672]; ivermectin [PMID 32959892]; potassium dichromate [PMID 23718831]; sunitinib [PMID 31533062]; urethane [PMID 28818685]; valproic acid [PMID 29154799].